Candidate Homo sapiens genes, from OCR of the figure and alias matching: TRHDE, GRAP, HSF1, LMTK1, KL, DCBLD2, PLN, SRSF2, WNK3, PLP2

Caption: . Pathway analysis by String. The 151 NO-regulated genes were subjected to String for analyzing the pathways regulated by NO.
Paper: Microarray-based Analysis of Genes, Transcription Factors, and Epigenetic Modifications in Lung Cancer Exposed to Nitric Oxide. ARNATCHAI MAIUTHED, et al. Cancer Genomics Proteomics. 2020 Jul-Aug;17(4):401-415. PMC7367602, F1
Pathway figure: Microarray-based Analysis of Genes, Transcription Factors, and Epigenetic Modifications in Lung Cancer Exposed to Nitric Oxide
